# Minovincinine
KEGG compound C11783

## Properties
* Formula: C21H26N2O3
* Exact mass: 354.1943
* Mol weight: 354.44

## Reactions
* Tabersonine <=> Minovincinine (R05869)
* Minovincinine + Acetyl-CoA <=> Echitovenine + CoA (R05870)

## Pathways
* Indole alkaloid biosynthesis (map00901)
* Biosynthesis of secondary metabolites (map01110)

## Classification
* Phytochemical compounds > Alkaloids > Alkaloids derived from tryptophan and anthranilic acid > Indole alkaloids

## Cross-references
* PubChem: 13947
* ChEBI: 6941
* KNApSAcK: C00024459 C00024472
* J-GLOBAL: J15.953K
